uncharacterized protein
KEGG ortholog K07087

[Functional classification]
  KEGG Orthology (KO) > Not Included in Pathway or Brite > Poorly characterized > Function unknown

[Cross-references]
  COG: COG3368
